N-methyl-2-methylpropanamine + NAD(+) + H2O = 2-methylpropanal + methylamine + NADH + H(+)
Rhea reaction RHEA:76951

Left side:
- N-methyl-2-methylpropanamine [N-methyl-2-methylpropan-1-aminium]: CHEBI:195481; formula C5H14N, charge 1; SMILES C[NH2+]CC(C)C
- NAD(+) [NAD(1−)]: CHEBI:57540; formula C21H26N7O14P2, charge -1; SMILES NC(=O)c1ccc[n+]([C@@H]2O[C@H](COP(=O)([O-])OP(=O)([O-])OC[C@H]3O[C@@H](n4cnc5c(N)ncnc54)[C@H](O)[C@@H]3O)[C@@H](O)[C@H]2O)c1
- H2O [water]: CHEBI:15377; formula H2O, charge 0; SMILES O
Right side:
- 2-methylpropanal [isobutyraldehyde]: CHEBI:48943; formula C4H8O, charge 0; SMILES CC(C)C=O
- methylamine [methylammonium]: CHEBI:59338; formula CH6N, charge 1; SMILES C[NH3+]
- NADH [NADH(2−)]: CHEBI:57945; formula C21H27N7O14P2, charge -2; SMILES NC(=O)C1=CN([C@@H]2O[C@H](COP(=O)([O-])OP(=O)([O-])OC[C@H]3O[C@@H](n4cnc5c(N)ncnc54)[C@H](O)[C@@H]3O)[C@@H](O)[C@H]2O)C=CC1
- H(+) [hydron]: CHEBI:15378; formula H, charge 1; SMILES [H+]
Reaction SMILES (left to right): C[NH2+]CC(C)C.NC(=O)C1=CC=C[N+]([C@@H]2O[C@H](COP(=O)([O-])OP(=O)([O-])OC[C@H]3O[C@@H](N4C=NC5=C4N=CN=C5N)[C@H](O)[C@@H]3O)[C@@H](O)[C@H]2O)=C1.[H]O[H]>>[H]C(=O)C(C)C.C[NH3+].NC(=O)C1=CN([C@@H]2O[C@H](COP(=O)([O-])OP(=O)([O-])OC[C@H]3O[C@@H](N4C=NC5=C4N=CN=C5N)[C@H](O)[C@@H]3O)[C@@H](O)[C@H]2O)C=CC1.[H+]
Status: approved, chemically balanced.
Comment: Published in: Mayol, O., Bastard, K., Beloti, L., Frese, A., Turkenburg, J.P., Petit, J.L., Mariage, A., Debard, A., Pellouin, V., Perret, A., de Berardinis, V., Zaparucha, A., Grogan, G. and Vergne-Vaxelaire, C. A family of native amine dehydrogenases for the asymmetric reductive amination of ketones. Nature Catalysis 2 (2019) 324–333. DOI:10.1038/s41929-019-0249-z
